(E)-2-Aminoethenylphosphonate + H2O <=> Phosphonoacetaldehyde + Ammonia
KEGG reaction R13194

Equation
(E)-2-Aminoethenylphosphonate + H2O <=> Phosphonoacetaldehyde + Ammonia

Compounds
H2O (C00001, H2O)
Ammonia (C00014, NH3)
Phosphonoacetaldehyde (C03167, C2H5O4P)
(E)-2-Aminoethenylphosphonate (C22697)

Enzymes
(R)-1-hydroxy-2-aminoethylphosphonate ammonia-lyase (EC 4.3.1.33)

Comment
the second step of two-step reaction (see R13195, R13193+R13194)
